Type: small molecule
Organism: Homo sapiens

Curated causal relations that act on it:
- DPYD (Dihydropyrimidine dehydrogenase [NADP(+)]) down-regulates the quantity of [this small molecule] by chemical modification.
  Evidence (PMID 10499634): Dihydropyrimidine dehydrogenase (DPD) is responsible for degradation of the pyrimidines uracil and [this small molecule] and the inactivation of the chemotherapeutic agent 5-fluorouracil. DPD activity is highly variable in cancer populations, and this variation may influence the antitumor efficacy of 5-fluorouracil.
- TYMP (Thymidine phosphorylase) down-regulates the quantity of [this small molecule] by chemical modification.
  Evidence (PMID 24407036; Homo sapiens): Human Thymidine Phosphorylase (HTP), also known as the platelet-derived endothelial cell growth factor (PD-ECGF) or gliostatin, catalyzes the reversible phosphorolysis of thymidine (dThd) to [this small molecule] and 2-deoxy-α-d-ribose-1-phosphate (2dR1P). HTP is a key enzyme in the pyrimidine salvage pathway involved in dThd homeostasis in cells.

Regulated entity: thymine
Identifier: CHEBI:17821